Recon3D: Transport, extracellular (part 12 of 22)
Organism: Homo sapiens
2851 reactions and 317 genes.

1373. Blood Group Intracellular Transport
   Iv3-A-Neu5Ac,Iii4-A-Fuc-Lc4Cer [extracellular space] <=> Iv3-A-Neu5Ac,Iii4-A-Fuc-Lc4Cer [cytosol]
   Note: unknown mechanism, however these blood groups need to make it to the extracellular surface of cells NJ

1374. Blood Group Intracellular Transport
   Ley Glycolipid [extracellular space] <=> Ley Glycolipid [cytosol]
   Note: unknown mechanism, however these blood groups need to make it to the extracellular surface of cells NJ

1375. Blood Group Intracellular Transport
   V3Fuc,Iii3Fuc-Nlc6Cer [extracellular space] <=> V3Fuc,Iii3Fuc-Nlc6Cer [cytosol]
   Note: unknown mechanism, however these blood groups need to make it to the extracellular surface of cells NJ

1376. Blood Group Intracellular Transport
   Leb Glycolipid [extracellular space] <=> Leb Glycolipid [cytosol]
   Note: unknown mechanism, however these blood groups need to make it to the extracellular surface of cells NJ

1377. Blood Group Intracellular Transport
   Lacto-N-Fucopentaosyl Iii Ceramide [extracellular space] <=> Lacto-N-Fucopentaosyl Iii Ceramide [cytosol]
   Note: unknown mechanism, however these blood groups need to make it to the extracellular surface of cells NJ

1378. Transport of Fucosyl Galactosylgloboside
   Fucosyl Galactosylgloboside [cytosol] <=> Fucosyl Galactosylgloboside [extracellular space]
   Evidence: PMID 8206147
   Note: unknown mechanism for transport - intracellular transport occurs, most details are unknown - see for example Varki glycobiology text or numerous reviews (PMID: 8206147) - extracellular transport is also made available since metabolites can get to outer plasma membrane NJ

1379. Transport of Gal-GlcNac-Gal Globoside
   Gal-GlcNac-Gal Globoside [cytosol] <=> Gal-GlcNac-Gal Globoside [extracellular space]
   Evidence: PMID 8206147
   Note: unknown mechanism for transport - intracellular transport occurs, most details are unknown - see for example Varki glycobiology text or numerous reviews (PMID: 8206147) - extracellular transport is also made available since metabolites can get to outer plasma membrane NJ

1380. Blood Group Intracellular Transport
   (Gal)3 (Glc)1 (GlcNac)1 (LFuc)1 (Cer)1 [extracellular space] <=> (Gal)3 (Glc)1 (GlcNac)1 (LFuc)1 (Cer)1 [cytosol]
   Note: unknown mechanism, however these blood groups need to make it to the extracellular surface of cells NJ

1381. Blood Group Intracellular Transport
   (Gal)6 (Glc)1 (GlcNac)3 (LFuc)2 (Cer)1 [extracellular space] <=> (Gal)6 (Glc)1 (GlcNac)3 (LFuc)2 (Cer)1 [cytosol]
   Note: unknown mechanism, however these blood groups need to make it to the extracellular surface of cells NJ

1382. Transport of Gal-Gal-Gal-Gal-Gal-Glc-Cer
   Gal-Gal-Gal-Gal-Gal-Glc-Cer [cytosol] <=> Gal-Gal-Gal-Gal-Gal-Glc-Cer [extracellular space]
   Evidence: PMID 8206147
   Note: unknown mechanism for transport - intracellular transport occurs, most details are unknown - see for example Varki glycobiology text or numerous reviews (PMID: 8206147) - extracellular transport is also made available since metabolites can get to outer plasma membrane NJ

1383. Galactose Transport (Uniport)
   D-Galactose [extracellular space] <=> D-Galactose [cytosol]
   Genes: SLC2A8 or SLC2A1 or SLC2A3 or SLC2A2 or SLC2A10
   Evidence: PMID 10421229, 10821868, 10860996, 11247674, 11592815, 11882499, 12135767, 12750891, 1701966, 2182619, 3103217, 3170580, 3399500, 3839598, 7926364, 8504756, 9230074, 9770484

1384. Galactose Transport via Sodium Symport
   Sodium [extracellular space] + D-Galactose [extracellular space] <=> Sodium [cytosol] + D-Galactose [cytosol]
   Genes: SLC5A2 or SLC5A9 or SLC5A10
   Evidence: PMID 12748858, 15607332

1385. D-Galactose Transport via Proton Symport
   2 H+ [extracellular space] + D-Galactose [extracellular space] <=> 2 H+ [cytosol] + D-Galactose [cytosol]
   Genes: SLC5A1
   Evidence: PMID 11024018, 11034615, 12748858, 2490366, 8063771

1386. Glucosamine Transport (Uniport)
   D-Glucosamine [extracellular space] <=> D-Glucosamine [cytosol]
   Genes: SLC2A1 or SLC2A4 or SLC2A2
   Evidence: PMID 11882499, 12135767, 12750891, 1701966, 2182619, 2656669, 3103217, 3399500, 3839598, 7926364, 9770484

1387. Globoside Transport
   Globoside [cytosol] <=> Globoside [extracellular space]
   Note: unknown mechanism for transport - not known if it is energy dependent or not, recycling and IC transport is important to get it to other areas of the cell (e.g. plasma membrane) - The goal of this transporter is to get globoside to the EC plasma membrane NJ

1388. Transport of Gd1Beta
   Gd1Beta [cytosol] <=> Gd1Beta [extracellular space]
   Evidence: PMID 8206147
   Note: unknown mechanism for transport - intracellular transport occurs, most details are unknown - see for example Varki glycobiology text or numerous reviews (PMID: 8206147) - extracellular transport is also made available since metabolites can get to outer plasma membrane NJ

1389. Transport of Gd1C
   Gd1C [cytosol] <=> Gd1C [extracellular space]
   Evidence: PMID 8206147
   Note: unknown mechanism for transport - intracellular transport occurs, most details are unknown - see for example Varki glycobiology text or numerous reviews (PMID: 8206147) - extracellular transport is also made available since metabolites can get to outer plasma membrane NJ

1390. Glucose Transport via Membrane Vesicle
   D-Glucose [endoplasmic reticulum] => D-Glucose [extracellular space]
   Evidence: PMID 11882499

1391. Glucose Transport (Uniport)
   D-Glucose [extracellular space] <=> D-Glucose [cytosol]
   Genes: SLC2A11 or SLC2A4 or SLC2A9 or SLC2A12 or SLC2A1 or SLC2A6 or SLC2A8 or SLC2A2 or SLC2A7 or SLC2A9 or SLC2A14 or SLC2A3 or SLC2A10
   Evidence: PMID 10421229, 10821868, 10860667, 10860996, 10970791, 11247674, 11583593, 11592815, 11780753, 11832379, 11882499, 12135767, 12483288, 12504846, 12750891, 12914765, 14739288, 15033637, 1701966, 2182619, 2656669, 3103217, 3170580, 3399500, 3839598, 7926364, 8504756, 9230074, 9770484

1392. Transport of D-Glucose  via Proton Symport
   2 H+ [extracellular space] + D-Glucose [extracellular space] <=> 2 H+ [cytosol] + D-Glucose [cytosol]
   Genes: SLC5A1
   Evidence: PMID 11024018, 11034615, 12748858, 2490366, 8063771

1393. Transport of Glucose into the Portal Blood
   D-Glucose [cytosol] => D-Glucose [extracellular space]
   Genes: SLC2A2
   Evidence: PMID 17786952
   Note: GLUT-2 can also move to the apical surface and aid in glucose import into the cell under fully fed state (PMID: 17786952)

1394. Transport of D-Glucose from Extracellular Space to Cytosol of Mucosal Cells in Small Intestine
   H2O [cytosol] + ATP [cytosol] + 2 Sodium [extracellular space] + D-Glucose [extracellular space] => H+ [cytosol] + ADP [cytosol] + Orthophosphate [cytosol] + 2 Sodium [cytosol] + D-Glucose [cytosol]
   Genes: SLC5A1
   Evidence: PMID 20522896, 14642859, 17468205, 7730974
   Note: SGLT-1 can also transport sugars coupled with H+ instead of Na+, under conditions of decreased extra-cellular ph. However, the affinity for glucose decreases with H+ coupled transport. (PMID: 17468205). The transport system is energized by Na/K ATPase activity (PMID: 7730974, Journal of animal science (2001) volume 79, (E suppl) E59:E72). Reversible transport for SGLT-1 has been suggested in a 6-state model in PMCID: PMC3000923.

1395. Glucose Transport via Sodium Symport
   Sodium [extracellular space] + D-Glucose [extracellular space] <=> Sodium [cytosol] + D-Glucose [cytosol]
   Genes: SLC5A11 or SLC5A3 or SLC5A2 or SLC5A10 or SLC5A12 or SLC5A9
   Evidence: PMID 11133510, 12436245, 12748858, 1372904, 1415574, 15546855, 7537337, 7789985, 8282810

1396. HMR_8884
   2 Sodium [extracellular space] + D-Glucose [extracellular space] => 2 Sodium [cytosol] + D-Glucose [cytosol]
   Genes: SLC5A1

1397. Secretion of L-Glycerate
   (S)-Glycerate [cytosol] => (S)-Glycerate [extracellular space]
   Evidence: PMID 9604805

1398. Transport of Gp1C Alpha
   Gp1C Alpha [cytosol] <=> Gp1C Alpha [extracellular space]
   Evidence: PMID 8206147
   Note: unknown mechanism for transport - intracellular transport occurs, most details are unknown - see for example Varki glycobiology text or numerous reviews (PMID: 8206147) - extracellular transport is also made available since metabolites can get to outer plasma membrane NJ

1399. Transport of Gp1C
   Gp1C [cytosol] <=> Gp1C [extracellular space]
   Evidence: PMID 8206147
   Note: unknown mechanism for transport - intracellular transport occurs, most details are unknown - see for example Varki glycobiology text or numerous reviews (PMID: 8206147) - extracellular transport is also made available since metabolites can get to outer plasma membrane NJ

1400. Transport of Gq1Balpha
   Gq1Balpha [cytosol] <=> Gq1Balpha [extracellular space]
   Evidence: PMID 8206147
   Note: unknown mechanism for transport - intracellular transport occurs, most details are unknown - see for example Varki glycobiology text or numerous reviews (PMID: 8206147) - extracellular transport is also made available since metabolites can get to outer plasma membrane NJ

1401. Transport of Gq1B
   Gq1B [cytosol] <=> Gq1B [extracellular space]
   Evidence: PMID 8206147
   Note: unknown mechanism for transport - intracellular transport occurs, most details are unknown - see for example Varki glycobiology text or numerous reviews (PMID: 8206147) - extracellular transport is also made available since metabolites can get to outer plasma membrane NJ

1402. Guanosine Faciliated Transport in Cytosol
   Guanosine [extracellular space] <=> Guanosine [cytosol]
   Genes: SLC29A2 or SLC29A1
   Evidence: PMID 10722669, 12838422

1403. Guanosine Transport in via Proton Symport Reversible
   H+ [extracellular space] + Guanosine [extracellular space] <=> H+ [cytosol] + Guanosine [cytosol]
   Genes: SLC28A3

1404. Guanosine Transport in via Sodium Symport
   Sodium [extracellular space] + Guanosine [extracellular space] => Sodium [cytosol] + Guanosine [cytosol]
   Genes: SLC28A2 or SLC28A3
   Evidence: PMID 12856181

1405. Transport of Gt1A
   Gt1A [cytosol] <=> Gt1A [extracellular space]
   Evidence: PMID 8206147
   Note: unknown mechanism for transport - intracellular transport occurs, most details are unknown - see for example Varki glycobiology text or numerous reviews (PMID: 8206147) - extracellular transport is also made available since metabolites can get to outer plasma membrane NJ

1406. Hydrogen Peroxide Transport via Diffusion
   Hydrogen Peroxide [extracellular space] <=> Hydrogen Peroxide [cytosol]
   Evidence: PMID 2989289

1407. Transport of Xenobiotic
   Umbelliferone [extracellular space] <=> Umbelliferone [cytosol]
   Note: unknown mechanism, related cyp P450 metabolism reactions NJ

1408. Hydroxylated Estrogen Derivative Transport
   4-Hydroxyestradiol [cytosol] <=> 4-Hydroxyestradiol [extracellular space]
   Note: unknown mechanism, hydroxylated (inactivated) estrogen derivative needs to be exported NJ

1409. Hydroxyphenylacetate Transport via Diffusion
   4-Hydroxyphenylacetate [cytosol] <=> 4-Hydroxyphenylacetate [extracellular space]
   Evidence: PMID 3753983

1410. Heparan Sulfate Transport, Golgi to Extracellular
   Heparan Sulfate Proteoglycan [Golgi apparatus] => Heparan Sulfate Proteoglycan [extracellular space]

1411. Transport of Xenobiotic
   6 Alpha Hydroxy Taxol/ 6 Alpha Hydroxy Paclitaxel [extracellular space] <=> 6 Alpha Hydroxy Taxol/ 6 Alpha Hydroxy Paclitaxel [cytosol]
   Note: unknown mechanism, related cyp P450 metabolism reactions NJ

1412. Transport of Inosine (Diffusion)
   Inosine [extracellular space] <=> Inosine [cytosol]
   Genes: SLC29A2 or SLC29A1
   Evidence: PMID 10722669, 12838422

1413. Inosine Transport in via Proton Symport, Reversible
   H+ [extracellular space] + Inosine [extracellular space] <=> H+ [cytosol] + Inosine [cytosol]
   Genes: SLC28A3

1414. Transport of Inosine via Sodium Symport
   Sodium [extracellular space] + Inosine [extracellular space] => Sodium [cytosol] + Inosine [cytosol]
   Genes: SLC28A2 or SLC28A3
   Evidence: PMID 12856181

1415. Transport of Inositol via Proton Symport
   H+ [extracellular space] + Myo-Inositol [extracellular space] <=> H+ [cytosol] + Myo-Inositol [cytosol]
   Genes: SLC2A13
   Evidence: PMID 11500374, 12750891

1416. Transport of Inositol via Sodium Symport
   Sodium [extracellular space] + Myo-Inositol [extracellular space] <=> Sodium [cytosol] + Myo-Inositol [cytosol]
   Genes: SLC5A3
   Evidence: PMID 12748858, 1372904, 15546855, 7537337, 7789985

1417. Inositol Transport via Sodium Symport
   2 Sodium [extracellular space] + Myo-Inositol [extracellular space] <=> 2 Sodium [cytosol] + Myo-Inositol [cytosol]
   Genes: SLC5A11
   Evidence: PMID 12039040, 12133831

1418. Keratan Sulfate Ii (Core2) Transport, Golgi to Extracellular
   Keratan Sulfate Ii (Core 2-Linked) [Golgi apparatus] => Keratan Sulfate Ii (Core 2-Linked) [extracellular space]

1419. Keratan Sulfate Ii (Core4) Transport, Golgi to Extracellular
   Keratan Sulfate Ii (Core 4-Linked) [Golgi apparatus] => Keratan Sulfate Ii (Core 4-Linked) [extracellular space]

1420. Keratan Sulfate I Transport, Golgi to Extracellular
   Keratan Sulfate I [Golgi apparatus] => Keratan Sulfate I [extracellular space]

1421. Lactose Transport from Golgi to Extracellular (Via Vesicle)
   Lactose [Golgi apparatus] => Lactose [extracellular space]
   Note: this reaciton is only found in lactating mammary cells NCD

1422. Transport of Xenobiotic
   Limonene [extracellular space] <=> Limonene [cytosol]
   Note: unknown mechanism, xenobiotic transport (original and metabolized) NJ

1423. Transport of Lipoate  via Sodium Symport
   H2O [cytosol] + ATP [cytosol] + Sodium [extracellular space] + Lipoate [extracellular space] => H+ [cytosol] + ADP [cytosol] + Orthophosphate [cytosol] + Sodium [cytosol] + Lipoate [cytosol]
   Genes: SLC5A6
   Evidence: PMID 10329687, 10334869, 12646417, 15561972, 9516450
   Note: _01-25-05 based on Wang et al., JBC, 1999,1 274(21), 14875-14888. IT 03-07-05:replaced IT: now based on  Balamurugan et al, 2005, Am J Physiol Renal Physiol, 288, F823-831,2005

1424. Lysophosphatidylcholine Transport
   1-Acyl-Sn-Glycero-3-Phosphocholine [extracellular space] <=> 1-Acyl-Sn-Glycero-3-Phosphocholine [cytosol]
   Evidence: PMID 9430701

1425. Monoacylglycerol 2 Transport
   Monoacylglycerol 2 [extracellular space] <=> Monoacylglycerol 2 [cytosol]
   Evidence: PMID 10344773

1426. Maltose Transport (Uniport)
   Maltose [extracellular space] <=> Maltose [cytosol]
   Genes: SLC2A3
   Evidence: PMID 10421229, 12750891, 3170580, 8504756, 9230074

1427. Mannose Transport (Uniport)
   D-Mannose [extracellular space] <=> D-Mannose [cytosol]
   Genes: SLC2A1 or SLC2A3 or SLC2A2
   Evidence: PMID 11882499, 12135767, 12750891, 1701966, 2182619, 3103217, 3399500, 3839598, 7926364, 9770484

1428. D-Mannose Transport via Sodium Symport
   Sodium [extracellular space] + D-Mannose [extracellular space] <=> Sodium [cytosol] + D-Mannose [cytosol]
   Genes: SLC5A10 or SLC5A9
   Evidence: PMID 12748858, 15607332

1429. Methanol Diffusion
   Methanol [extracellular space] <=> Methanol [cytosol]

1430. 3-Mercaptolactate-Cysteine Disulfide Transport, Extracellular
   3-Mercaptolactate-Cysteine Disulfide [cytosol] => 3-Mercaptolactate-Cysteine Disulfide [extracellular space]
   Evidence: PMID 6945862
   Note: excretion of 3-mercaptolactate-cysteine disulfide (PMID: 6945862)  MM

1431. Methylglyoxal Transport (Cytosol to Extracellular)
   Methylglyoxal [cytosol] => Methylglyoxal [extracellular space]

1432. N2M2Nmasn Transport, Golgi to Extracellular
   N-Acetyl-Beta-D-Glucosaminyl-1,2-Alpha-D-Mannosyl-1,3-(N-Acetyl-Beta-D-Glucosaminyl-1,2-Alpha-D-Mannosyl-1,6)-(N-Acetyl-Beta-D-Glucosaminyl-1,4)-Beta-D-Mannosyl-1,4-N-Acetyl-Beta-D-Glucosaminyl-R [Golgi apparatus] => N-Acetyl-Beta-D-Glucosaminyl-1,2-Alpha-D-Mannosyl-1,3-(N-Acetyl-Beta-D-Glucosaminyl-1,2-Alpha-D-Mannosyl-1,6)-(N-Acetyl-Beta-D-Glucosaminyl-1,4)-Beta-D-Mannosyl-1,4-N-Acetyl-Beta-D-Glucosaminyl-R [extracellular space]

1433. Sodium Transport (Uniport)
   Sodium [extracellular space] <=> Sodium [cytosol]
   Genes: SLC5A3 or SLC5A1 or SLC5A5
   Evidence: PMID 10893432, 11024018, 11034615, 12679487, 12748858, 1372904, 15546855, 2490366, 7537337, 7789985, 8063771, 8559252, 8806637, 9341168

1434. Sodium/Ammonium Proton Antiporter
   Sodium [cytosol] + Ammonium [extracellular space] <=> Ammonium [cytosol] + Sodium [extracellular space]
   Genes: SLC9A1 or SLC9A3 or SLC9A2
   Evidence: PMID 10444453, 12845533, 2536298, 2581505, 7631746, 8199403, 8595899

1435. Transport of Ammonium ion via Proton Antiport
   Ammonium [cytosol] + H+ [extracellular space] <=> H+ [cytosol] + Ammonium [extracellular space]
   Genes: RHBG or RHAG
   Evidence: PMID 10444453, 11024028, 12920597, 1417776, 14966114, 15284342, 8595899

1436. Transport of Xenobiotic
   Nifedipine [extracellular space] <=> Nifedipine [cytosol]
   Note: unknown mechanism, related cyp P450 metabolism reactions NJ

1437. Transport of Xenobiotic
   Naphthalene [extracellular space] <=> Naphthalene [cytosol]
   Note: unknown mechanism, related cyp P450 metabolism reactions NJ

1438. Transport of Norepinephrine Sulfate  (Diffusion)
   Sulfate Derivative Of Norepinephrine [cytosol] => Sulfate Derivative Of Norepinephrine [extracellular space]

1439. Transport of peroxide Anion via Diffusion, Extracellular
   Superoxide [cytosol] <=> Superoxide [extracellular space]
   Evidence: PMID 12939409

1440. Transport of 9-O-Acetylated Gd3
   9-O-Acetylated Gd3 [cytosol] <=> 9-O-Acetylated Gd3 [extracellular space]
   Evidence: PMID 8206147
   Note: unknown mechanism for transport - intracellular transport occurs, most details are unknown - see for example Varki glycobiology text or numerous reviews (PMID: 8206147) - extracellular transport is also made available since metabolites can get to outer plasma membrane NJ

1441. Transport of 9-O-Acetylated Gt3
   9-O-Acetylated Gt3 [cytosol] <=> 9-O-Acetylated Gt3 [extracellular space]
   Evidence: PMID 8206147
   Note: unknown mechanism for transport - intracellular transport occurs, most details are unknown - see for example Varki glycobiology text or numerous reviews (PMID: 8206147) - extracellular transport is also made available since metabolites can get to outer plasma membrane NJ

1442. Transport of Xenobiotic
   Omeprazole [extracellular space] <=> Omeprazole [cytosol]
   Note: unknown mechanism, related cyp P450 metabolism reactions NJ

1443. Transport of Xenobiotic
   Naphthalene Epoxide [extracellular space] <=> Naphthalene Epoxide [cytosol]
   Note: unknown mechanism, related cyp P450 metabolism reactions NJ

1444. Phosphatidylcholine Transporter
   H2O [cytosol] + ATP [cytosol] + Phosphatidylcholine [cytosol] => H+ [cytosol] + ADP [cytosol] + Orthophosphate [cytosol] + Phosphatidylcholine [extracellular space]
   Genes: ABCB4 or ABCB4 or ABCB4 or ABCA1
   Evidence: PMID 11826283, 7912658
   Note: for PC secretion into bile NJ

1445. Transport of Xenobiotic
   Perillyl Alcohol [extracellular space] <=> Perillyl Alcohol [cytosol]
   Note: unknown mechanism, xenobiotic transport (original and metabolized) NJ

1446. Pheacgln Extracellular Transport via Diffusion
   (2S)-4-Carbamoyl-2-(2-Phenylacetamido)Butanoate [cytosol] <=> (2S)-4-Carbamoyl-2-(2-Phenylacetamido)Butanoate [extracellular space]
   Evidence: PMID 14681857

1447. Fatty Acid Transport via Diffusion
   Phytanate [extracellular space] <=> Phytanate [cytosol]

1448. Progesterone Transport
   Progesterone [extracellular space] <=> Progesterone [cytosol]

1449. Ribitol Transport via Passive Diffusion
   D-Ribitol [cytosol] => D-Ribitol [extracellular space]
   Evidence: PMID 15234337

1450. Fatty Acid Retinol Efflux
   Fatty Acid Retinol [cytosol] => Fatty Acid Retinol [extracellular space]
   Evidence: PMID 1503811

1451. Fatty Acid Retinol Efflux (9-Cis)
   Fatty Acid 9-Cis-Retinol [cytosol] => Fatty Acid 9-Cis-Retinol [extracellular space]
   Evidence: PMID 1503811

1452. Fatty Acid Retinol Efflux (11-Cis)
   Fatty Acid 11-Cis-Retinol [cytosol] => Fatty Acid 11-Cis-Retinol [extracellular space]
   Evidence: PMID 1503811

1453. Retinoyl Glucuronide Efflux
   Retinoyl Glucuronide [cytosol] => Retinoyl Glucuronide [extracellular space]
   Evidence: PMID 1503811

1454. Ribose Transport via Diffusion
   D-Ribose [extracellular space] <=> D-Ribose [cytosol]
   Evidence: PMID 15234337

1455. Ribose Transport in via Proton Symporter
   H+ [extracellular space] + D-Ribose [extracellular space] => H+ [cytosol] + D-Ribose [cytosol]
   Evidence: PMID 15234337

1456. Rtotal2 Transport
   R Total 2 Position [extracellular space] <=> R Total 2 Position [cytosol]
   Evidence: PMID 14598172

1457. Rtotal3 Transport
   R Total 3 Position [extracellular space] <=> R Total 3 Position [cytosol]
   Evidence: PMID 14598172

1458. Transport of Pa6, Golgi Apparatus
   Pa6 [Golgi apparatus] => Pa6 [extracellular space]

1459. Transport of Sarcosine
   Sarcosine [extracellular space] => Sarcosine [cytosol]
   Evidence: PMID 5096515

1460. Selenate Transport via Sodium Symport
   3 Sodium [extracellular space] + Selenate [extracellular space] <=> 3 Sodium [cytosol] + Selenate [cytosol]
   Genes: SLC13A1
   Evidence: PMID 10811962, 11161786

1461. Sphingosylphosphorylcholine Transport (Diffusion)
   Sphingosylphosphorylcholine [cytosol] <=> Sphingosylphosphorylcholine [extracellular space]
   Evidence: PMID 12069827

1462. Transport of (2S,3R)-2-Azaniumyl-3-Hydroxyoctadecyl Phosphate
   (2S,3R)-2-Azaniumyl-3-Hydroxyoctadecyl Phosphate [cytosol] <=> (2S,3R)-2-Azaniumyl-3-Hydroxyoctadecyl Phosphate [extracellular space]
   Evidence: PMID 15585321
   Note: unknown mechanism for transport, may be vesicular/caveolar/other ... intracellular transport and extracellular export mechanisms must exist - see for example: PMID: 15585321 NJ

1463. Sphingosine-1-Phosphate Transport
   Sphingosine 1-Phosphate [cytosol] <=> Sphingosine 1-Phosphate [extracellular space]
   Evidence: PMID 10751414
   Note: unknown mechanism, however sphs1p is known to have intracellular and extracellular activity and signal transduction functions (PMID: 10751414). NJ

1464. Succinate Transport via Sodium Symport
   2 Sodium [extracellular space] + Succinate [extracellular space] <=> 2 Sodium [cytosol] + Succinate [cytosol]
   Genes: SLC13A2
   Evidence: PMID 8946005, 8967342

1465. D-Tagatose Uptake via Diffusion
   D-Tagatose [extracellular space] => D-Tagatose [cytosol]

1466. Transport of Xenobiotic
   Paclitaxel [extracellular space] <=> Paclitaxel [cytosol]
   Note: unknown mechanism, related cyp P450 metabolism reactions NJ

1467. Thiocyanate Transport via Diffusion (Cytosol to Extracellular)
   Thiocyanate [cytosol] => Thiocyanate [extracellular space]
   Evidence: PMID 6351723
   Note: thiocyanate is found excreted in urine (PMID: 6351723)  MM

1468. Tetrahydrofolate Transport via Anion Antiport
   H2O [cytosol] + 5,6,7,8-Tetrahydrofolate [extracellular space] <=> H2O [extracellular space] + 5,6,7,8-Tetrahydrofolate [cytosol]
   Genes: SLC19A1 or SLC19A1
   Evidence: PMID 11375437, 14770311

1469. Thiamine Monophosphate Transport in via Anion Antiport
   H2O [cytosol] + Thiamin Monophosphate [extracellular space] <=> H2O [extracellular space] + Thiamin Monophosphate [cytosol]
   Genes: SLC19A1 or SLC19A1
   Evidence: PMID 10542220, 14770311

1470. Thiamine Monophosphate Transport (Passive - Red Blood Cell)
   Thiamin Monophosphate [extracellular space] <=> Thiamin Monophosphate [cytosol]
   Evidence: PMID 21749716
   Note: taken from RBC model

1471. Thiamine Triphosphate Transport in via Anion Antiport
   3 H2O [extracellular space] + Thiamine-Triphosphate [cytosol] => 3 H2O [cytosol] + Thiamine-Triphosphate [extracellular space]
   Genes: SLC19A1 or SLC19A1
   Evidence: PMID 10542220, 14770311

1472. Thymine Reversible Transport via Faciliated Diffusion
   Thymine [extracellular space] <=> Thymine [cytosol]
   Genes: SLC29A2
   Evidence: PMID 12006583, 12838422

1473. Transport of Xenobiotic
   Tolbutamide [extracellular space] <=> Tolbutamide [cytosol]
   Note: unknown mechanism, related cyp P450 metabolism reactions NJ

1474. Triiodothyronine Sulfate Transport (Diffusion)
   Triiodothyronine Sulfate [cytosol] => Triiodothyronine Sulfate [extracellular space]
   Note: SAB excretion

1475. Glucuronidated Compound Transport, EC 1.8.1.9
   H2O [cytosol] + ATP [cytosol] + Testosterone 3-Glucosiduronic Acid [cytosol] => H+ [cytosol] + ADP [cytosol] + Orthophosphate [cytosol] + Testosterone 3-Glucosiduronic Acid [extracellular space]
   Genes: ABCC1
   Note: for MDR transport NJ

1476. Sulfonated Testosterone Transport
   Testosterone Sulfate [cytosol] <=> Testosterone Sulfate [extracellular space]
   Note: unknown mechanism - presumed excretion of sulfonated testosterone NJ

1477. Testosterone Transport
   Testosterone [extracellular space] <=> Testosterone [cytosol]
   Evidence: PMID 1588921, 16399349

1478. Thromboxane A2 Transport
   Thromboxane A2 [extracellular space] <=> Thromboxane A2 [cytosol]
   Note: unknown mechanism for transport - known to be secreted from cells - unknown mechanism or pathway, TXA2tc -> TXA2te to get to EC space NJ

1479. Tyramine O-Sulfate Transport (Diffusion)
   Tyramine O-Sulfate [cytosol] => Tyramine O-Sulfate [extracellular space]
   Note: SAB excretion of tyramine sulfate

1480. Uracil Transport via Faciliated Diffusion
   Uracil [extracellular space] <=> Uracil [cytosol]
   Genes: SLC29A2
   Evidence: PMID 12006583, 12838422

1481. Urea, Water Symport
   H2O [extracellular space] + Urea [extracellular space] <=> H2O [cytosol] + Urea [cytosol]
   Genes: SLC5A1
   Evidence: PMID 11024018, 11034615, 12748858, 2490366, 8063771

1482. Urea Transport via Facilitate Diffusion
   Urea [extracellular space] <=> Urea [cytosol]
   Genes: SLC5A1 or SLC14A1 or SLC5A5 or SLC14A2
   Evidence: PMID 10893432, 11024018, 11034615, 12679487, 12748858, 12856182, 2490366, 8063771, 8559252, 8806637, 9341168

1483. Uridine Faciliated Transport in Cytosol
   Uridine [extracellular space] <=> Uridine [cytosol]
   Genes: SLC29A2 or SLC29A1
   Evidence: PMID 10722669, 12838422

1484. Uridine Transport in via Proton Symport Reversible
   H+ [extracellular space] + Uridine [extracellular space] <=> H+ [cytosol] + Uridine [cytosol]
   Genes: SLC28A3

1485. Uridine Transport in via Sodium Symport
   Sodium [extracellular space] + Uridine [extracellular space] => Sodium [cytosol] + Uridine [cytosol]
   Genes: SLC28A1 or SLC28A1 or SLC28A3 or SLC28A2
   Evidence: PMID 12856181

1486. Vitamin D2 Release
   Vitamin D2 [cytosol] => Vitamin D2 [extracellular space]
   Note: I am not sure how vitamin D3 is released from Skin cells based on Vitamins, G.F.M. Ball,2004, Blackwell publishing, 1st ed (book) pg.193 IT

1487. Transport of Xenobiotic
   Omega Hydroxy Dodecanoate (N-C12:0) [extracellular space] <=> Omega Hydroxy Dodecanoate (N-C12:0) [cytosol]
   Note: unknown mechanism, related cyp P450 metabolism reactions NJ

1488. Transport of Xenobiotic
   Omega Hydroxy Hexadecanoate (N-C16:0) [extracellular space] <=> Omega Hydroxy Hexadecanoate (N-C16:0) [cytosol]
   Note: unknown mechanism, related cyp P450 metabolism reactions NJ

1489. Omega Hydroxy Testosterone Transport
   W Hydroxy Testosterone [cytosol] <=> W Hydroxy Testosterone [extracellular space]
   Note: details of metabolism, etc are unknown - allwoed to be exported presently - unknown mechanism NJ

1490. Transport of Xenobiotic
   Omega Hydroxy Tetradecanoate (N-C14:0) [extracellular space] <=> Omega Hydroxy Tetradecanoate (N-C14:0) [cytosol]
   Note: unknown mechanism, related cyp P450 metabolism reactions NJ

1491. Cholesterol Ester Transporter
   Cholesterol Ester [extracellular space] <=> Cholesterol Ester [cytosol]
   Evidence: PMID 12840657

1492. 24 Trihydroxy Cholesterol Transport
   (24S)-7Alpha,24-Dihydroxycholesterol [cytosol] <=> (24S)-7Alpha,24-Dihydroxycholesterol [extracellular space]
   Note: unknown mechanism NJ

1493. 25 Trihydroxy Cholesterol Transport
   7Alpha,25-Dihydroxycholesterol [cytosol] <=> 7Alpha,25-Dihydroxycholesterol [extracellular space]
   Note: unknown mechanism NJ

1494. 27 Trihydroxy Cholesterol Transport
   7Alpha,27-Dihydroxycholesterol [cytosol] <=> 7Alpha,27-Dihydroxycholesterol [extracellular space]
   Note: unknown mechanism NJ

1495. Xylitol Transport via Passive Diffusion
   Xylitol [extracellular space] <=> Xylitol [cytosol]
   Evidence: PMID 6821187

1496. Gamma-Tocopherol (Vit. E) Transport
   (+)-Gama-Tocopherol [extracellular space] => (+)-Gama-Tocopherol [cytosol]

1497. Vesicular Transport
   Albumin [cytosol] => Albumin [extracellular space]
   Evidence: PMID 15843442, 2396980, 3578517, 9160046

1498. Vesicular Transport
   Albumin [extracellular space] => Albumin [lysosome]
   Evidence: PMID 15843442, 2396980, 3578517, 9160046

1499. Vesicular Transport
   Antichymotrypsin [cytosol] => Antichymotrypsin [extracellular space]
   Evidence: PMID 15843442, 2396980, 3578517, 9160046

1500. Vesicular Transport
   Antichymotrypsin [extracellular space] => Antichymotrypsin [lysosome]
   Evidence: PMID 15843442, 2396980, 3578517, 9160046

1501. Vesicular Transport
   Antitrypsin [cytosol] => Antitrypsin [extracellular space]
   Evidence: PMID 12023832, 15843442, 2396980, 3578517, 7544533, 9160046

1502. Vesicular Transport
   Antitrypsin [extracellular space] => Antitrypsin [lysosome]
   Evidence: PMID 12023832, 15843442, 2396980, 3578517, 7544533, 9160046

1503. ATP-Binding Cassette (ABC) Tcdb:3.A.1.208.9, EC 1.14.13.70
   H2O [endoplasmic reticulum] + ATP [endoplasmic reticulum] + Bis(Beta-Glucosyluronate)Bilirubin [endoplasmic reticulum] => ADP [endoplasmic reticulum] + Bis(Beta-Glucosyluronate)Bilirubin [extracellular space] + H+ [endoplasmic reticulum] + Orthophosphate [endoplasmic reticulum]
   Genes: ABCC3
   Evidence: PMID 16847695, 16983557

1504. Facilitated Diffusion
   FAD [extracellular space] <=> FAD [cytosol]
   Evidence: PMID 14977409, 17466261

1505. Diffusion
   Pyridoxal 5-Phosphate [extracellular space] <=> Pyridoxal 5-Phosphate [cytosol]
   Evidence: PMID 14977409

1506. Facilitated Diffusion
   Uridine-5'-TrIphosphate [cytosol] <=> Uridine-5'-TrIphosphate [extracellular space]
   Evidence: PMID 179827, 9305892

1507. ATP-Binding Cassette (ABC) Tcdb:3.A.1.204.5
   H2O [endoplasmic reticulum] + ATP [endoplasmic reticulum] + Cholesterol [endoplasmic reticulum] => ADP [endoplasmic reticulum] + H+ [endoplasmic reticulum] + Orthophosphate [endoplasmic reticulum] + Cholesterol [extracellular space]
   Genes: ABCG5 and ABCG8
   Evidence: PMID 15209530

1508. Vesicular Transport
   Cholesterol [extracellular space] <=> Cholesterol [cytosol]
   Evidence: PMID 10772724, 12856181

1509. Export of Cholesterol
   Cholesterol [cytosol] => Cholesterol [extracellular space]
   Note: transported in chylomicrons into lymph

1510. Cholesterol Efflux (ATP Depedent)
   H2O [cytosol] + ATP [cytosol] + Cholesterol [cytosol] => H+ [cytosol] + ADP [cytosol] + Orthophosphate [cytosol] + Cholesterol [extracellular space]
   Genes: ABCA1 or (ABCG5 and ABCG8)
   Evidence: PMID 10655069, 12600718

1511. Free Diffusion
   Hydrosulfide [cytosol] <=> Hydrosulfide [extracellular space]
   Evidence: PMID 11023036, 12739169, 12856180, 12883891, 1554704, 18021224, 4553030, 793184, 8725559, 8781017

1512. Resistance-Nodulation-Cell Division (Rnd) Tcdb:2.A.65.1.1
   Sodium [extracellular space] + Bilirubin [extracellular space] => Sodium [cytosol] + Bilirubin [cytosol]
   Genes: CP
   Evidence: PMID 11023036, 1554704, 18021224, 4553030, 8725559

1513. Vesicular Transport
   H2O [peroxisome] + ATP [peroxisome] + Taurocholic acid [peroxisome] => H+ [peroxisome] + ADP [peroxisome] + Orthophosphate [peroxisome] + Taurocholic acid [extracellular space]
   Evidence: PMID 12663868, 14716480, 15209530, 15297262, 1599411, 17416343, 9068608

1514. Taurocholate Transport via Sodium Symport
   2 Sodium [extracellular space] + Taurocholic acid [extracellular space] => 2 Sodium [cytosol] + Taurocholic acid [cytosol]
   Genes: SLC10A1 or SLC10A2
   Evidence: PMID 12851823, 7592981, 8132774, 9109432
   Note: electrogenic uptake NJ

1515. Bile Acid Intracellular Transport
   Taurocholic acid [extracellular space] <=> Taurocholic acid [cytosol]
   Note: unknown mechanism, however bile acids need to be secreted out of the cell NJ

1516. ABC Bile Acid Transporter
   H2O [cytosol] + ATP [cytosol] + Taurocholic acid [cytosol] => H+ [cytosol] + ADP [cytosol] + Orthophosphate [cytosol] + Taurocholic acid [extracellular space]
   Genes: ABCC3 or ABCB11 or ABCC3 or ABCC3 or ABCC11
   Evidence: PMID 9738950, 9806540, 9813153
   Note: for bile acid secretion into bile NJ

1517. Na (+)Bile Acid Symporter Active Transport
   Sodium [extracellular space] + Taurocholic acid [extracellular space] => Sodium [cytosol] + Taurocholic acid [cytosol]
   Genes: SLC10A1
   Evidence: PMID 6469982

1518. Bile Acid Transport by ABCa8
   H2O [cytosol] + ATP [cytosol] + Taurocholic acid [extracellular space] => H+ [cytosol] + ADP [cytosol] + Orthophosphate [cytosol] + Taurocholic acid [cytosol]
   Genes: ABCA8

1519. Vesicular Transport
   H2O [peroxisome] + ATP [peroxisome] + Taurochenodeoxycholate [peroxisome] => H+ [peroxisome] + ADP [peroxisome] + Orthophosphate [peroxisome] + Taurochenodeoxycholate [extracellular space]
   Evidence: PMID 15297262, 17416343

1520. Transport Reaction
   Xanthurenic Acid [cytosol] <=> Xanthurenic Acid [extracellular space]
   Evidence: PMID 18124509, 6027578

1521. Vesicular Transport
   Fibrinogen [cytosol] => Fibrinogen [extracellular space]
   Evidence: PMID 10766195, 11460506, 18676163, 2695254

1522. Vesicular Transport
   Fibrinogen [extracellular space] => Fibrinogen [lysosome]
   Evidence: PMID 10766195, 11460506, 18676163, 2695254

1523. Concentrative Nucleoside Transporter (Cnt) Tcdb:2.A.41.2.3
   Sodium [extracellular space] + 2-Deoxyadenosine [extracellular space] => Sodium [cytosol] + 2-Deoxyadenosine [cytosol]
   Genes: SLC28A1 or SLC28A3
   Evidence: PMID 10772724, 12856181

1524. Concentrative Nucleoside Transporter (Cnt) Tcdb:2.A.41.2.3
   Sodium [extracellular space] + Deoxycytidine [extracellular space] => Sodium [cytosol] + Deoxycytidine [cytosol]
   Genes: SLC28A1 or SLC28A3
   Evidence: PMID 10772724, 12856181

1525. Concentrative Nucleoside Transporter (Cnt) Tcdb:2.A.41.2.4
   Sodium [extracellular space] + Deoxyguanosine [extracellular space] => Sodium [cytosol] + Deoxyguanosine [cytosol]
   Genes: SLC28A2 or SLC28A3
   Evidence: PMID 10772724, 12856181

1526. Vesicular Transport
   Haptoglobin [cytosol] => Haptoglobin [extracellular space]
   Evidence: PMID 10772724, 12856181

1527. Vesicular Transport
   Haptoglobin [extracellular space] => Haptoglobin [lysosome]
   Evidence: PMID 10772724, 12856181

1528. Vesicular Transport
   Plasminogen [cytosol] => Plasminogen [extracellular space]
   Evidence: PMID 10772724, 12856181

1529. Vesicular Transport
   Plasminogen [extracellular space] => Plasminogen [lysosome]
   Evidence: PMID 10772724, 12856181

1530. Vesicular Transport
   Prothrombin [cytosol] => Prothrombin [extracellular space]
   Evidence: PMID 10772724, 12856181

1531. Vesicular Transport
   Prothrombin [extracellular space] => Prothrombin [lysosome]
   Evidence: PMID 10772724, 12856181

1532. Vesicular Transport
   Apotransferin [cytosol] => Apotransferin [extracellular space]
   Evidence: PMID 10049700, 10574970, 11389679, 11557028, 11564694, 12824232, 12930836, 14574404, 16288981, 911815

1533. Vesicular Transport
   Apotransferin [extracellular space] => Apotransferin [lysosome]
   Evidence: PMID 10049700, 10574970, 11389679, 11557028, 11564694, 12824232, 12930836, 14574404, 16288981, 911815

1534. Tcdb:2.A.47.1.9 Tcdb:2.A.29.7.2
   Sodium [extracellular space] + Citrate [extracellular space] => Sodium [cytosol] + Citrate [cytosol]
   Genes: SLC25A1 or SLC13A5
   Evidence: PMID 10049700, 10574970, 11389679, 11557028, 11564694, 12824232, 12930836, 14574404, 16288981, 911815

1535. ATP Exporter (ATP-E) Tcdb:9.A.6.1.1
   ATP [cytosol] <=> ATP [extracellular space]
   Evidence: PMID 10913128, 11147574, 11557556, 12269403, 14613890, 15210701, 15958381, 17124168, 179827, 18697206, 3031070, 3244197, 9305892

1536. Free Diffusion
   Formaldehyde [extracellular space] <=> Formaldehyde [cytosol]
   Evidence: PMID 10938543, 11493685, 12713833, 12747791, 14640555, 17259996, 17504134, 17826101, 7011879, 7672338

1537. Facilitated Diffusion
   Orthophosphate [cytosol] => Orthophosphate [extracellular space]
   Evidence: PMID 10938543, 11493685, 12713833, 12747791, 14640555, 17259996, 17504134, 17826101, 7011879, 7672338

1538. Utilized Transport
   Reduced Glutathione [cytosol] => Reduced Glutathione [extracellular space]
   Evidence: PMID 15845416

1539. Glycoside-Pentoside-Hexuronide (Gph):Cation Symporter Tcdb:2.A.28.1.1
   2 Sodium [extracellular space] + Taurolithocholate [extracellular space] => 2 Sodium [cytosol] + Taurolithocholate [cytosol]
   Genes: SLC10A1
   Evidence: PMID 11076396, 11819755, 17404808, 6384004

1540. Glycoside-Pentoside-Hexuronide (Gph):Cation Symporter Tcdb:2.A.28.1.1
   2 Sodium [extracellular space] + Glycolithocholate [extracellular space] => 2 Sodium [cytosol] + Glycolithocholate [cytosol]
   Genes: SLC10A1
   Evidence: PMID 11076396, 11819755, 17404808, 6384004